Bisoprolol
Mustela, Comparative Toxicogenomics Database, MeSH D017298

Interactions in context:
- Bisoprolol inhibits the reaction [cyanopindolol binds to ADRB1 protein] (PMID 11815381)
